MNXR105701: Y+LAT2 Utilized transport

Reaction: L-threonine (MNXM142) [side 1] + Na(+) (MNXM27) [side 2] + L-phenylalanine (MNXM741664) [side 2] = L-threonine (MNXM142) [side 2] + Na(+) (MNXM27) [side 1] + L-phenylalanine (MNXM741664) [side 1]
Mass and charge balanced. Transport between compartments.

The same reaction in each source database:
- BiGG r1774 (Y+LAT2 Utilized transport): Sodium [cytosol] + L-Phenylalanine [cytosol] + L-Threonine [extracellular] = L-Threonine [cytosol] + Sodium [extracellular] + L-Phenylalanine [extracellular]
- VMH r1774: Sodium [extracellular] + L-threonine [cytosol] + L-phenylalanine [extracellular] => Sodium [cytosol] + L-threonine [extracellular] + L-phenylalanine [cytosol]
